2-methylcitrate cycle I

Organism: Escherichia coli K-12 MG1655
Source: EcoCyc 27.1

Reactions in order:
1. coenzyme A + propanoate + ATP => propanoyl-CoA + diphosphate + AMP (EC 6.2.1.17; PROPIONATE--COA-LIGASE-RXN)
   enzyme: propionyl-CoA synthetase, encoded by prpE (b0335); Km propanoate 52 µM; evidence: experimental, PMID 22834299, 11230695, 22118660, 22923122. Note: The Km for acetate is 2.13 mM [PMID 22834299]. However, the enzyme may be able to use other substrates, such as butyrate [PMID 22118660].
   enzyme: propanoate:CoA ligase (AMP-forming), encoded by acs (b4069); cofactors: Mg2+; Km propanoate 11150 µM; kcat propanoate 0.56 /s; evidence: experimental, PMID 15327942, 24835953. Note: The specific activity of Acs towards propanoate is 20% of its activity with acetate [PMID 15327942].
2. oxaloacetate + H2O + propanoyl-CoA => H+ + (2S,3S)-2-methylcitrate + coenzyme A (EC 2.3.3.5; 2-METHYLCITRATE-SYNTHASE-RXN)
   enzyme: 2-methylcitrate synthase, encoded by prpC (b0333); Km acetyl-CoA 101 µM, oxaloacetate 5 µM, propanoyl-CoA 17 µM; evidence: experimental, PMID 9325432, 8508809, 9579066. Note: The citrate synthase activity is not inhibited by 2-ketoglutarate [PMID 8508809].
3. (2S,3S)-2-methylcitrate => H2O + cis-2-methylaconitate (EC 4.2.1.79; 2-METHYLCITRATE-DEHYDRATASE-RXN)
   enzyme: 2-methylcitrate dehydratase, encoded by prpD (b0334); Km (2S,3S)-2-methylcitrate 440 µM; evidence: experimental, PMID 11782506
4. cis-2-methylaconitate + H2O <=> (2R,3S)-2-methylisocitrate (EC 4.2.1.99; 4.2.1.99-RXN)
   enzyme: (2R,3S)-2-methylisocitrate hydro-lyase, encoded by acnB (b0118); cofactors: [4Fe-4S] iron-sulfur cluster; Km (2R,3S)-2-methylisocitrate 210 µM; evidence: experimental, PMID 12473114
5. (2R,3S)-2-methylisocitrate <=> succinate + pyruvate (EC 4.1.3.30; METHYLISOCITRATE-LYASE-RXN)
   enzyme: 2-methylisocitrate lyase, encoded by prpB (b0331); cofactors: Mg2+; inhibited by 3-bromopyruvate, Ca2+; Km (2R,3S)-2-methylisocitrate 24 µM, (2R,3S)-2-methylisocitrate 19 µM; kcat (2R,3S)-2-methylisocitrate 19 /s; evidence: experimental, PMID 11422389. Note: The enzyme is specific for the threo stereoisomer [PMID 11422389].  The apparent KM for Mg2+ is 35 µM [PMID 11422389].

Genes (6): prpE, acs, prpC, prpD, acnB, prpB

Identifier: PWY0-42
Pathway class: 2-Methylcitrate Cycle
Evidence: experimental
References: PMID 9325432, 10348870

Summary:
E. coli is able to utilize propionate as the sole source of carbon and energy, utilizing the methylcitrate cycle [PMID 9325432, 10348870, 12473114]. 

Propionate can have broad negative effects on the bacterial cell functions, including cytosol acidification, dissipation of the proton motive force, disruption of CoA homeostasis, and, in some cases, inhibition of the key TCA enzymes aconitase and citrate synthase due to formation of (2S,3S)-2-methylcitrate. For these reasons, propionate is sometimes used as a preservative in foods. However, some bacteria are able to degrade propionate, and even use it as the sole carbon source. Of all the propionate degradation pathways, the 2-methylcitric acid cycle is the most widely destributed. In this pathway, the Cα methylene group of propionate is oxidized to a keto group yielding pyruvate, a common precursor for biosynthesis and energy production. The pathway, which was discovered in fungi, was best characterized in Salmonella enterica [PMID 10482501, 11294638].

The initial step of the pathway is the activation of propanoate to propanoyl-CoA by one of two possible propionyl-CoA synthetases: the dedicated propionyl-CoA synthetase, or acetyl-CoA synthetase (AMP-forming) utilizing propionate as an alternative substrate. This is followed by the synthesis of (2S,3S)-2-methylcitrate from propanoyl-CoA and oxaloacetate, catalyzed by 2-methylcitrate synthase. (However, citrate synthase may also play a role in this pathway; a gltA mutant has a lower growth rate on propionate than wild type [PMID 9579066].) (2S,3S)-2-methylcitrate is then dehydrated to cis-2-methylaconitate by 2-methylcitrate dehydratase, followed by rehydration to (2R,3S)-2-methylisocitrate (catalyzed by AcnB) and cleavage of the latter into pyruvate and succinate, performed by 2-methylisocitrate lyase. 

Even though the pathway is depicted as linear here, it is considered a cycle since oxaloacetate can be regenerated from succinate via enzymes of the TCA cycle I (prokaryotic) [PMID 10482501].
